Organism: Homo sapiens

Receptors in cell-cell communication lists:
- TREM1 (Triggering receptor expressed on myeloid cells 1): listed by ConnectomeDB2025, LIANA consensus, connectomeDB2020; secreted ligand; inferred from the human pair; PMID 32027618, 32506691
- LY96 (Lymphocyte antigen 96): listed by ConnectomeDB2025; inferred from the human pair; PMID 24097189
- TLR4 (Toll-like receptor 4): listed by ConnectomeDB2025; inferred from the human pair; PMID 24097189

Ligand: CIRBP
Protein name: Cold-inducible RNA-binding protein